Type: synthetic organic

Targets:
CREB binding lysine acetyltransferase [CREBBP] (activator, activation; human; PMID 23804093)
EP300 lysine acetyltransferase [EP300] (activator, activation; human; PMID 23804093)

Ligand: TTK21